Pathway: riboflavin biosynthesis
Organism: Clostridium botulinum (strain Hall / ATCC 3502 / NCTC 13319 / Type A)

Class: Cofactor biosynthesis

Sub-pathway: 2-hydroxy-3-oxobutyl phosphate from D-ribulose 5-phosphate
Step 1 of 1: 3,4-dihydroxy-2-butanone 4-phosphate synthase, gene ribB (CBO2921), UniProt A5I603, EC 4.1.99.12
  D-ribulose 5-phosphate = (2S)-2-hydroxy-3-oxobutyl phosphate + formate + H(+) [RHEA:18457]
  Cofactors: Mg(2+), Mn(2+)
  Evidence for the pathway: by sequence model

Sub-pathway: riboflavin from 2-hydroxy-3-oxobutyl phosphate and 5-amino-6-(D-ribitylamino)uracil
Step 1 of 2: 6,7-dimethyl-8-ribityllumazine synthase, gene ribH (CBO2863), UniProt A5I5U9, EC 2.5.1.78
  (2S)-2-hydroxy-3-oxobutyl phosphate + 5-amino-6-(D-ribitylamino)uracil = 6,7-dimethyl-8-(1-D-ribityl)lumazine + phosphate + 2 H2O + H(+) [RHEA:26152]
  Function: Catalyzes the formation of 6,7-dimethyl-8-ribityllumazine by condensation of 5-amino-6-(D-ribitylamino)uracil with 3,4-dihydroxy-2-butanone 4-phosphate. This is the penultimate step in the biosynthesis of riboflavin.
  Evidence for the pathway: by sequence model
